EC 1.1.1.423: (1R,2S)-ephedrine 1-dehydrogenase (BRENDA)
Reaction: (-)-(1R,2S)-ephedrine + NAD+ = (S)-2-(methylamino)-1-phenylpropan-1-one + NADH + H+
Class: Oxidoreductases > Acting on the CH-OH group of donors > With NAD+ or NADP+ as acceptor
Synonyms: EDH, ephedrine dehydrogenase

Protein in Arthrobacter sp. TS-15: A0A545BBR2 [Shanati 2019, Shanati 2020]
Natural substrates and products in Arthrobacter sp. TS-15: (-)-(1R,2S)-ephedrine + NAD+ -> (S)-2-methylamino-1-phenylpropan-1-one + NADH + H+ [Shanati 2019, Shanati 2020]
Substrates and products in Arthrobacter sp. TS-15: (-)-(1R,2S)-ephedrine + NAD+ -> (S)-2-methylamino-1-phenylpropan-1-one + NADH + H+ (the enzyme acts on a broad range of different aryl-alkyl ketones, such as haloketones, ketoamines, diketones, and ketoesters. It accepts various types of aryl groups including phenyl-, pyridyl-, thienyl-, and furyl-rings, but the presence of an aromatic ring is essential for the activity. In addition, the presence of a functional group on the alkyl chain, such as an amine, a halogen, or a ketone, is also crucial. The enzyme exhibits a strict Prelog enantioselectivity. When acting on diketones, it catalyses the reduction of only the keto group closest to the ring, with no further reduction to the diol. (-)-(1R,2S)-ephedrine i.e. (1R,2S)-1-phenyl-1-hydroxy-2-methylaminopropane. (S)-2-methylamino-1-phenylpropan-1-one i.e. (S)-methcathinone) [Shanati 2019]; (4-chlorophenyl)-2-pyridinylmethanone + NAD+ -> (S)-(4-chlorophenyl)(pyridin-2-yl)methanol + NADH + H+ (specifc activity: 1.74 U/mg. Product: 70% (S) enantiomeric excess) [Shanati 2019]; (4-chlorophenyl)-2-pyridinylmethanone + NADH + H+ -> (R)-(4-chlorophenyl)(pyridin-2-yl)methanol + NAD+ (2.7% of the activity as compared to 1-phenyl-1,2-propanedione. The (R)-enantiomer is formed with 70% enantiomeric excess) [Shanati 2019]; 1,2-indandione + NAD+ -> ? + NADH + H+ (specifc 50.05 U/mg) [Shanati 2019]; 1,2-indanedione + NADH + H+ -> 1-hydroxy-1,3-dihydro-2H-inden-2-one + NAD+ (78.1% of the activity as compared to 1-phenyl-1,2-propanedione) [Shanati 2019]; 1,2-naphthoquinone + NAD+ -> ? + NADH + H+ (specifc activity: 13.89 U/mg) [Shanati 2019]; 1,2-naphthoquinone + NADH + H+ -> 1-hydroxynaphthalen-2(1H)-one + NAD+ (21.7% of the activity as compared to 1-phenyl-1,2-propanedione) [Shanati 2019]; 1-phenyl-1,2-propanedione + NAD+ -> (R)-phenylacetylcarbinol + NADH + H+ (specifc activity: 64.02 U/mg. Product: 99% (R) enantiomeric excess) [Shanati 2019]; 1-phenyl-1,2-propanedione + NADH + H+ -> (R)-phenylacetylcarbinol + NAD+ (substrate with highest activity. Full conversion and enantiomeric excess of more than 99%) [Shanati 2019]; 1-phenyl-1,3-butanedione + NAD+ -> (4R)-4-hydroxy-4-phenylbutan-2-one + NADH + H+ (specifc activity: 13.64 U/mg. Product: 98% (R) enantiomeric excess) [Shanati 2019]; 1-phenyl-1,3-butanedione + NADH + H+ -> (4R)-4-hydroxy-4-phenylbutan-2-one + NAD+ (21.3% of the activity as compared to 1-phenyl-1,2-propanedione. The (R)-enantiomer is formed with 98% enantiomeric excess) [Shanati 2019]
Substrates and products in Arthrobacter sp. TS-15: 1-phenyl-1-propanone + NAD+ -> (1R)-1-phenylpropan-1-ol + NADH + H+ (specifc activity: 1.55 U/mg. Product: 99% (R) enantiomeric excess) [Shanati 2019]; 1-phenyl-1-propanone + NADH + H+ -> (1R)-1-phenylpropan-1-ol + NAD+ (2.4% of the activity as compared to 1-phenyl-1,2-propanedione. The (R)-enantiomer is formed with 99% enantiomeric excess) [Shanati 2019]; 2,2'-dichlorobenzil + NAD+ -> (2R)-1,2-bis(2-chlorophenyl)-2-hydroxyethan-1-one + NADH + H+ (specifc activity: 27.91 U/mg. Product: 94% (R) enantiomeric excess) [Shanati 2019]; 2,2'-dichlorobenzil + NADH + H+ -> (2R)-1,2-bis(2-chlorophenyl)-2-hydroxyethan-1-one + NAD+ (43.6% of the activity as compared to 1-phenyl-1,2-propanedione. The (R)-enantiomer is formed with 4% enantiomeric excess) [Shanati 2019]; 2,2'-furil + NAD+ -> (2R)-1,2-di(furan-2-yl)-2-hydroxyethan + NADH + H+ (specifc activity: 19.95 U/mg. Product: 99% (R) enantiomeric excess) [Shanati 2019]; 2,2'-furil + NADH + H+ -> (2R)-1,2-di(furan-2-yl)-2-hydroxyethan-1-one + NAD+ (20% of the activity as compared to 1-phenyl-1,2-propanedione. The (R)-enantiomer is formed with 99% enantiomeric excess) [Shanati 2019]; 2,2'-thenil + NAD+ -> (2R)-2-hydroxy-1,2-di(thiophen-2-yl)ethan-1-one + NADH + H+ (specifc activity: 46.77 U/mg. Product: 99% (R) enantiomeric excess) [Shanati 2019]; 2,2'-thenil + NADH + H+ -> (2R)-2-hydroxy-1,2-di(thiophen-2-yl)ethan-1-one + NAD+ (46.8% of the activity as compared to 1-phenyl-1,2-propanedione. The (R)-enantiomer is formed with 99% enantiomeric excess) [Shanati 2019]; 2-aminoacetophenone + NAD+ -> (1R)-2-amino-1-phenylethan-1-ol + NADH + H+ (specifc activity: 25.79 U/mg. Product: 99% (R) enantiomeric excess) [Shanati 2019]; 2-aminoacetophenone + NADH + H+ -> (1R)-2-amino-1-phenylethan-1-ol + NAD+ (40.3% of the activity as compared to 1-phenyl-1,2-propanedione. The (R)-enantiomer is formed with 99% enantiomeric excess) [Shanati 2019]; 2-bromo-1-(3-chlorophenyl)-1-propanone + NAD+ -> (R,S)-2-bromo-1-(3-chlorophenyl)propan-1-ol + NADH + H+ (specifc activity: 5.1 U/mg) [Shanati 2019]; 2-bromo-1-(3-chlorophenyl)-1-propanone + NADH + H+ -> 2-bromo-1-(3-chlorophenyl)propan-1-ol + NAD+ (7.9% of the activity as compared to 1-phenyl-1,2-propanedione) [Shanati 2019]; 2-bromoacetophenone + NAD+ -> (1R)-2-bromo-1-phenylethan-1-ol + NADH + H+ (specifc activity: 9.44 U/mg. Product: 85% (R) enantiomeric excess) [Shanati 2019]; 2-bromoacetophenone + NADH + H+ -> (1R)-2-bromo-1-phenylethan-1-ol + NAD+ (14.8% of the activity as compared to 1-phenyl-1,2-propanedione. The (R)-enantiomer is formed with 85% enantiomeric excess) [Shanati 2019]
Substrates and products in Arthrobacter sp. TS-15: 2-chloro-1-phenyl-1-propane + NAD+ -> (R,S)-2-chloro-1-phenylpropan-1-ol + NADH + H+ (specifc activity: 8.0 U/mg) [Shanati 2019]; 2-chloro-1-phenyl-1-propanone + NADH + H+ -> 2-chloro-1-phenyl-1-propan-1-ol + NAD+ (12.5% of the activity as compared to 1-phenyl-1,2-propanedione) [Shanati 2019]; 2-chloroacetophenone + NAD+ -> (1R)-2-chloro-1-phenylethan-1-ol + NADH + H+ (specifc activity: 8.71 U/mg. Product: 98% (R) enantiomeric excess) [Shanati 2019]; 2-chloroacetophenone + NADH + H+ -> (1R)-2-chloro-1-phenylethan-1-ol + NAD+ (13.6% of the activity as compared to 1-phenyl-1,2-propanedione. The (R)-enantiomer is formed with 98% enantiomeric excess) [Shanati 2019]; 2-thenoylacetonitrile + NAD+ -> (3R)-3-hydroxy-3-(thiophen-2-yl)propanenitril + NADH + H+ (specifc activity: 6.87 U/mg. Product: 99% (R) enantiomeric excess) [Shanati 2019]; 2-thenoylacetonitrile + NADH + H+ -> (2R)-hydroxy(thiophen-2-yl)acetonitrile + NAD+ (6.87% of the activity as compared to 1-phenyl-1,2-propanedione. The (R)-enantiomer is formed with 99% enantiomeric excess) [Shanati 2019]; 3-chloropropiophenone + NAD+ -> (1R)-3-chloro-1-phenylpropan-1-ol + NADH + H+ (specifc activity: 4.45 U/mg. Product: 99% (R) enantiomeric excess) [Shanati 2019]; 3-chloropropiophenone + NADH + H+ -> (1R)-3-chloro-1-phenylpropan-1-ol + NAD+ (6.9% of the activity as compared to 1-phenyl-1,2-propanedione. The (R)-enantiomer is formed with 99% enantiomeric excess) [Shanati 2019]; 4,4'-difluorobenzil + NAD+ -> (2R)-1,2-bis(4-fluorophenyl)-2-hydroxyethan-1-one + NADH + H+ (specifc activity: 48.2 U/mg. Product: 99% (R) enantiomeric excess) [Shanati 2019]; 4,4'-difluorobenzil + NADH + H+ -> (2R)-1,2-bis(4-fluorophenyl)-2-hydroxyethan-1-one + NAD+ (75.3% of the activity as compared to 1-phenyl-1,2-propanedione. The (R)-enantiomer is formed with 99% enantiomeric excess) [Shanati 2019]; 4,4'-dimethylbenzil + NAD+ -> (2R)-2-hydroxy-1,2-bis(4-methylphenyl)ethan-1-one + NADH + H+ (specifc activity: 3.12 U/mg. Product: 99% (R) enantiomeric excess) [Shanati 2019]; 4,4'-dimethylbenzil + NADH + H+ -> (2R)-1,2-bis(4-methylphenyl)-2-hydroxyethan-1-one + NAD+ (4.8% of the activity as compared to 1-phenyl-1,2-propanedione. The (R)-enantiomer is formed with 99% enantiomeric excess) [Shanati 2019]; 4-chlorobenzil + NAD+ -> ? + NADH + H+ (specifc activity: 6.5 U/mg. Product: 95% (R) enantiomeric excess) [Shanati 2019]; 4-chlorobenzil + NADH + H+ -> ? + NAD+ (10.2% of the activity as compared to 1-phenyl-1,2-propanedione. The (R)-enantiomer is formed with 58% enantiomeric excess) [Shanati 2019]
Substrates and products in Arthrobacter sp. TS-15: benzil + NAD+ -> (2R)-2-hydroxy-1,2-diphenylethan-1-one + NADH + H+ (specifc activity: 47.06 U/mg. Product: 99% enantiomeric (R) excess) [Shanati 2019]; benzil + NADH + H+ -> (2R)-2-hydroxy-1,2-diphenylethan-1-one + NAD+ (73.5% of the activity as compared to 1-phenyl-1,2-propanedione. The (R)-enantiomer is formed with 99% enantiomeric excess) [Shanati 2019]; ethyl 2-chlorobenzoylacetate + NAD+ -> ethyl (R,S)-2-chloro-3-hydroxy-3-phenylpropanoate + NADH + H+ (specifc activity: 35.21 U/mg) [Shanati 2019]; ethyl 2-chlorobenzoylacetate + NADH + H+ -> ethyl 2-chloro-3-hydroxy-3-phenylpropanoate + NAD+ (54.9% of the activity as compared to 1-phenyl-1,2-propanedione) [Shanati 2019]; isatin + NAD+ -> ? + NADH + H+ (specifc activity: 7.84 U/mg. Product: 52% (R) enantiomeric excess) [Shanati 2019]; isatin + NADH + H+ -> (3R)-3-hydroxy-1,3-dihydro-2H-indol-2-one + NAD+ (12.25% of the activity as compared to 1-phenyl-1,2-propanedione. The (R)-enantiomer is formed with 52% enantiomeric excess) [Shanati 2019]; methyl benzoylformate + NAD+ -> methyl (2R)-hydroxy(phenyl)acetate + NADH + H+ (specifc activity: 46.56 U/mg. Product: 98% (R) enantiomeric excess) [Shanati 2019]; methyl benzoylformate + NADH + H+ -> methyl (2S)-hydroxy(phenyl)acetate + NAD+ (72.7% of the activity as compared to 1-phenyl-1,2-propanedione. The (R)-enantiomer is formed with 98% enantiomeric excess) [Shanati 2019]; phenyl-2-pyridinylmethanone + NAD+ -> (R)-phenyl(pyridin-2-yl)methanol + NADH + H+ (specifc activity: 2.81 U/mg. Product: 24% (R) enantiomeric excess) [Shanati 2019]; phenyl-2-pyridinylmethanone + NADH + H+ -> (R)-phenyl(pyridin-2-yl)methanol + NAD+ (4.4% of the activity as compared to 1-phenyl-1,2-propanedione. The (R)-enantiomer is formed with 24% enantiomeric excess) [Shanati 2019]; phenylglyoxal + NAD+ -> (2R)-hydroxy(phenyl)acetaldehyde + NADH + H+ (specifc activity: 12.1 U/mg. Product: 99% (R) enantiomeric excess) [Shanati 2019]; phenylglyoxal + NADH + H+ -> (2R)-hydroxy(phenyl)acetaldehyde + NAD+ (18.9% of the activity as compared to 1-phenyl-1,2-propanedione. The (R)-enantiomer is formed with 99% enantiomeric excess) [Shanati 2019]; (-)-(1R,2S)-ephedrine + NAD+ -> (S)-2-methylamino-1-phenylpropan-1-one + NADH + H+ (the enzyme exhibits a strict enantioselectivity for the oxidation of (-)-(1R,2S)-ephedrine and (R,R)-(-)-pseudoephedrine) [Shanati 2020]; (R,R)-(-)-pseudoephedrine + NAD+ -> ? + NADH + H+ (the enzyme exhibits a strict enantioselectivity for the oxidation of (-)-(1R,2S)-ephedrine and (R,R)-(-)-pseudoephedrine) [Shanati 2020]
Substrates and products in Arthrobacter sp. TS-15: no activity on (S,N)-(+)-(pseudo)ephedrine or (R,N)-(-)-(pseudo)ephedrine [Shanati 2020]
Cofactors in Arthrobacter sp. TS-15: NAD+ (no apparent activity with NADP(H)+ and full catalytic activity with NAD(H). The preference for NADH makes the utilization of the enzyme an attractive for industrial applications, since NADH is more stable and less expensive than NADPH under operational reaction conditions) [Shanati 2019]; NADH (no apparent activity with NADP(H)+ and full catalytic activity with NAD(H). The preference for NADH makes the utilization of the enzyme an attractive for industrial applications, since NADH is more stable and less expensive than NADPH under operational reaction conditions) [Shanati 2019]; NAD+ [Shanati 2020]
Inhibitors (-) in Arthrobacter sp. TS-15: 1-Phenyl-1,3-butanedione [Shanati 2019]; 2-aminoacetophenone [Shanati 2019]; 2-chloro-1-phenyl-1-propane [Shanati 2019]; 2-chloro-1-phenyl-1-propanone [Shanati 2019]; ethyl 2-chlorobenzoylacetate [Shanati 2019]; methyl benzoylformate [Shanati 2019]; (R,R)-(-)-pseudoephedrine (higher substrate inhibition) [Shanati 2020]; (R,S)-(-)-ephedrine (substrate inhibition) [Shanati 2020]
Ki in Arthrobacter sp. TS-15: 0.1 mM for 2-chloro-1-phenyl-1-propanone (pH 7.5, 25°C) [Shanati 2019]; 0.1 mM for 2-chloro-1-phenyl-1-propane (pH 7.5, 25°C) [Shanati 2019]; 0.16 mM for ethyl 2-chlorobenzoylacetate (pH 7.5, 25°C) [Shanati 2019]; 0.26 mM for 1-Phenyl-1,3-butanedione (pH 7.5, 25°C) [Shanati 2019]; 1.46 mM for methyl benzoylformate (pH 7.5, 25°C) [Shanati 2019]; 1.53 mM for 2-aminoacetophenone (pH 7.5, 25°C) [Shanati 2019]; 1.78 mM for (R,R)-(-)-pseudoephedrine (pH 7.8, 25°C) [Shanati 2020]; 4.61 mM for (R,S)-(-)-ephedrine (pH 7.8, 25°C) [Shanati 2020]
KM in Arthrobacter sp. TS-15: 0.01 mM for 1-phenyl-1-propanone (pH 7.5, 25°C) [Shanati 2019]; 0.02 mM for 2-chloro-1-phenyl-1-propanone (pH 7.5, 25°C) [Shanati 2019]; 0.02 mM for 2-chloro-1-phenyl-1-propane (pH 7.5, 25°C) [Shanati 2019]; 0.06 mM for 1-phenyl-1,2-propanedione (pH 7.5, 25°C) [Shanati 2019]; 0.06 mM for ethyl 2-chlorobenzoylacetate (pH 7.5, 25°C) [Shanati 2019]; 0.07 mM for NADH (pH 7.5, 25°C) [Shanati 2019]; 0.1 mM for 1,2-naphthoquinone (pH 7.5, 25°C) [Shanati 2019]; 0.17 mM for 4-chlorobenzil (pH 7.5, 25°C) [Shanati 2019]; 0.19 mM for methyl benzoylformate (pH 7.5, 25°C) [Shanati 2019]; 0.2 mM for 1-Phenyl-1,3-butanedione (pH 7.5, 25°C) [Shanati 2019]; 0.51 mM for isatin (pH 7.5, 25°C) [Shanati 2019]; 0.6 mM for 2-aminoacetophenone (pH 7.5, 25°C) [Shanati 2019]; 2.29 mM for 1,2-indanedione (pH 7.5, 25°C) [Shanati 2019]; 2.29 mM for 1,2-indandione (pH 7.5, 25°C) [Shanati 2019]; 5.67 mM for Phenylglyoxal (pH 7.5, 25°C) [Shanati 2019]; 0.11 mM for NAD+ (pH 7.8, 25°C) [Shanati 2020]
kcat in Arthrobacter sp. TS-15: 0.77 s-1 for 1-phenyl-1-propanone (pH 7.5, 25°C) [Shanati 2019]; 2.54 s-1 for 2-bromo-1-(3-chlorophenyl)-1-propanone (pH 7.5, 25°C) [Shanati 2019]; 3.48 s-1 for 4-chlorobenzil (pH 7.5, 25°C) [Shanati 2019]; 4.36 s-1 for isatin (pH 7.5, 25°C) [Shanati 2019]; 7.31 s-1 for 2-chloro-1-phenyl-1-propanone (pH 7.5, 25°C) [Shanati 2019]; 7.31 s-1 for 2-chloro-1-phenyl-1-propane (pH 7.5, 25°C) [Shanati 2019]; 7.94 s-1 for 1,2-naphthoquinone (pH 7.5, 25°C) [Shanati 2019]; 9.49 s-1 for Phenylglyoxal (pH 7.5, 25°C) [Shanati 2019]; 15.37 s-1 for 1-Phenyl-1,3-butanedione (pH 7.5, 25°C) [Shanati 2019]; 15.74 s-1 for NADH (pH 7.5, 25°C) [Shanati 2019]; 27.12 s-1 for 2-aminoacetophenone (pH 7.5, 25°C) [Shanati 2019]; 27.13 s-1 for 2-aminoacetophenone (pH 7.5, 25°C) [Shanati 2019]; 30.43 s-1 for 1-phenyl-1,2-propanedione (pH 7.5, 25°C) [Shanati 2019]; 31.11 s-1 for 1,2-indanedione (pH 7.5, 25°C) [Shanati 2019]; 31.11 s-1 for 1,2-indandione (pH 7.5, 25°C) [Shanati 2019]; 37.38 s-1 for ethyl 2-chlorobenzoylacetate (pH 7.5, 25°C) [Shanati 2019]; 40.05 s-1 for methyl benzoylformate (pH 7.5, 25°C) [Shanati 2019]
Subunits in Arthrobacter sp. TS-15: dimer (4 * 27000, SDS-PAGE, the smallest oligomeric state seems to be a dimer, the predominant oligomeric state is the tetramer) [Shanati 2019]; tetramer (4 * 27000, SDS-PAGE, the smallest oligomeric state seems to be a dimer, the predominant oligomeric state is the tetramer) [Shanati 2019]; tetramer (4 * 27000, the enzyme tends to form higher oligomeric states, up to a hexadecamer, SDS-PAGE) [Shanati 2019]
Molecular weight in Arthrobacter sp. TS-15: 25930 Da (calculated from sequence) [Shanati 2019]; 27000 Da (SDS-PAGE) [Shanati 2019]
pH optimum in Arthrobacter sp. TS-15: 6 [Shanati 2019]
Temperature optimum in Arthrobacter sp. TS-15: 70 °C [Shanati 2019]
Temperature range in Arthrobacter sp. TS-15: 55-75 °C (55°C: about 40% of maximal activity, 75°C: about 75% of maximal activity) [Shanati 2019]; 65-75 °C (65°C: about 55% of maximal activity, 75°C: about 75% of maximal activity) [Shanati 2019]
pH stability in Arthrobacter sp. TS-15: 7.5-8.5 (highest stability) [Shanati 2019]; 7.5-8.5 (t1/2: 34-21 h) [Shanati 2019]
Thermal stability in Arthrobacter sp. TS-15: 5 °C (half-life: 2.6 h) [Shanati 2019]; 25 °C (half-life: 38.3 h) [Shanati 2019]; 40 °C (half-life: 82.8 h) [Shanati 2019]
Cloning in Arthrobacter sp. TS-15: expression in Escherichia coli T7 shuffle (DE3) [Shanati 2019]
Application in Arthrobacter sp. TS-15: industry (the wide substrate spectrum of these dehydrogenases, combined with their regio- and enantioselectivity, suggests a high potential for the industrial production of valuable chiral compounds) [Shanati 2019]; synthesis (the wide substrate spectrum of these dehydrogenases, combined with their regio- and enantioselectivity, suggests a high potential for the industrial production of valuable chiral compounds) [Shanati 2019]; synthesis (the enzyme catalyzes the oxidation of an isomer of ephedrine and the regio- and enantioselective reduction of sterically demanding substrate 1-phenyl-1,2-propanedione to give (R)-phenylacetylcarbinol) [Shanati 2019]
Names used in Arthrobacter sp. TS-15: EDH [Shanati 2019, Shanati 2020]

References:
[Shanati 2019] Shanati, T.; Lockie, C.; Beloti, L.; Grogan, G.; Ansorge-Schumacher, M.B. Two enantiocomplementary ephedrine dehydrogenases from Arthrobacter sp. TS-15 with broad substrate specificity (2019), ACS Catal., 9, 6202-6211 .
[Shanati 2020] Shanati, T.; Ansorge-Schumacher, M.B. Biodegradation of ephedrine isomers by Arthrobacter sp. strain TS-15 discovery of novel ephedrine and pseudoephedrine dehydrogenases (2020), Appl. Environ. Microbiol., 86, e02487-19 .